Metabolic pathways (part 9 of 19)
Source: KEGG, through Pathway Commons. Organism: Homo sapiens.
Pathway Commons derived these pairs by rule from the database's reactions. Any PMIDs belong to those reactions, and may not test the pair.

Network:
- N-Acetyl-D-galactosamine is consumed under control of B4GALNT1, HEXA.
- Each of 4-Coumaryl alcohol, Sinapyl alcohol, coniferol, methanol, p-hydroxyphenyl lignin, guaiacyl lignin, syringal lignin is consumed under control of PRDX6.
- 5beta-cholestane-3alpha,7alpha,26-triol is consumed under control of CYP27A1.
- 2-Deoxy-D-ribose 1-phosphate is consumed under control of PNP, TYMP.
- Each of L-Pipecolate, C00450, (S)-1-piperideine-6-carboxylate is consumed under control of PIPOX.
- Urocanate is consumed under control of HAL, UROC1.
- 3-Phospho-hydroxy-pyruvic acid is consumed under control of PHGDH, PSAT1.
- Each of C12835, maleylacetic acid, cis-2-chloro-4-carboxymethylenebut-2-en-1,4-olide, hydrogen fluoride, 2,5-Dichloro-carboxymethylenebut-2-en-4-olide, 4-Fluoromuconolactone is consumed under control of CMBL.
- Glycerate is consumed under control of GRHPR.
- Each of G00015, N(4)-\{beta-D-GlcNAc-(1->2)-alpha-D-Man-(1->3)-[beta-D-GlcNAc-(1->2)-alpha-D-Man-(1->6)]-beta-D-Man-(1->4)-beta-D-GlcNAcl-(1->4)-beta-D-GlcNAc\}-Asn residue is consumed under control of FUT8, MGAT2, MGAT3, MGAT4B.
- 11,12-EET is consumed under control of CYP4A22, EPHX2.
- D-Mannose 1-phosphate is consumed under control of GMPPB.
- Each of Oxidized trypanothione, trypanothione, ROOH is consumed under control of PRDX4, RRM1.
- PAF is consumed under control of CEPT1, CHPT1, LPCAT2, PAFAH2, SELENOI.
- Each of L-2-Aminoadipate, alpha-Aminoadipoyl-S-acyl enzyme, Holo-Lys2, L-2-Aminoadipate adenylate is consumed under control of ALDH7A1.
- (S)-1-Pyrroline-5-carboxylic acid is consumed under control of ALDH4A1, PRODH, PYCR3.
- 1-alkyl 2-acylglycerol 3-phosphate is consumed under control of PLPP3.
- Each of C05946, D-4-hydroxy-2-oxoglutarate(2-), 3-mercaptopyruvic acid, D-aspartic acid, glutamic acid is consumed under control of GOT2.
- D-Galactose is consumed under control of B3GALT4, GALC, GLB1, LCT.
- Glucose is consumed under control of AGL, ALG5, B4GALT1, GANAB, GANC, GBA1, LCT, MOGS, UGCG.
- Each of D-Glucuronic acid, alcohol, beta-D-GlcA-(1->4)-alpha-D-GlcNAc6S-(1->4)-D-GlcA is consumed under control of GUSB.
- Mannose is consumed under control of HK1, HK2, HK3, HKDC1, MAN1B1, MAN2A2.
- 7,8-Dihydro-pteroic acid is consumed under control of FPGS.
- D-Ribose is consumed under control of PNP.
- Lecithin is consumed under control of CEPT1, CHPT1, JMJD7-PLA2G4B, LPCAT4, PLA2G10, PLA2G12A, PLA2G12B, PLA2G1B, PLA2G2A, PLA2G2C, PLA2G2D, PLA2G2E, PLA2G2F, PLA2G3, PLA2G4A, PLA2G4B, PLA2G4E, PLA2G5, PLA2G6, PLAAT3, PLB1, PLD1, PTDSS1, SELENOI, SGMS1, SGMS2.
- Episterol is consumed under control of SC5D.
- 4a-Carboxy-4b-methyl-5a-cholesta-8,24-dien-3b-ol is consumed under control of FAXDC2, NSDHL.
- 3-dehydro-4-methylzymosterol is consumed under control of HSD17B7, NSDHL.
- UDPglucose is consumed under control of ALG5, GALT, UGCG, UGDH.
- L-1-Pyrroline-3-hydroxy-5-carboxylic acid is consumed under control of ALDH4A1, PRODH2, PYCR3.
- (S)-3-Hydroxy-2-methyl-propanoic acid is consumed under control of EHHADH, HADH, HIBADH, HSD17B10, TUBA8.
- L-erythro-4-Hydroxy-glutamic acid is consumed under control of ALDH4A1, GOT2.
- Selenophosphate is consumed under control of SEPHS1.
- N-Formimino-L-glutamate is consumed under control of AMDHD1, FTCD.
- Thiamin triphosphate is consumed under control of THTPA, TPK1.
- trans-dec-2-enoyl-CoA is consumed under control of ACADL, ACADM, ACOX1, ACOX3; ECHS1 [PMID 13295248]; MECR [PMID 12654921, 18479707].
- Each of trans-Dec-2-enoyl-[acp], trans-Dodec-2-enoyl-[acp], trans-Hexadec-2-enoyl-[acp], trans-Tetradec-2-enoyl-[acp], 3-Oxododecanoyl-[acp], 3-Oxotetradecanoyl-[acp], acetoacetyl-[acp], (R)-3-Hydroxydodecanoyl-[acp], 5-(N,N-hexamethylene)amiloride is consumed under control of FASN.
- trans-Hex-2-enoyl-[acp] is consumed under control of FASN [PMID 7567999].
- Each of 2-hexaprenyl-6-methoxyphenol, 2-Polyprenyl-6-methoxyphenol is consumed under control of COQ6.
- 6-(N-acetyl-alpha-D-glucosaminyl)-1-phosphatidyl-1D-myo-inositol is consumed under control of DPM2, PIGA, PIGC, PIGH, PIGL, PIGP, PIGQ, PIGY.
- N,N'-diacetylchitobiosyldiphosphodolichol is consumed under control of ALG1, ALG13, ALG14.
- Each of apoprotein, Protein N6-(lipoyl)lysine is consumed under control of LIPT1, LIPT2.
- 5-amino-1-(5-phospho-beta-D-ribosyl)imidazole is consumed under control of GART, PAICS.
- 3,4-dihydroxyphenylethyleneglycol is consumed under control of COMT [PMID 11160877].
- Each of (9S,13S)-1a,1b-dinor-10,11-dihydro-12-oxo-15-phytoenoyl-CoA, OPC8-CoA, trans-2-Enoyl-OPC8-CoA, trans-2-Enoyl-OPC6-CoA, OPC4-CoA, trans-2-Enoyl-OPC4-CoA is consumed under control of ACOX3.
- N(4)-\{beta-D-GlcNAc-(1->2)-[beta-D-GlcNAc-(1->4)]-alpha-D-Man-(1->3)-[beta-D-GlcNAc-(1->2)-alpha-D-Man-(1->6)]-beta-D-Man-(1->4)-beta-D-GlcNAc-(1->4)-beta-D-GlcNAc\}-L-Asn residue is consumed under control of MGAT4B, MGAT5.
- N(4)-\{beta-D-GlcNAc-(1->2)-[beta-D-GlcNAc-(1->4)]-alpha-D-Man-(1->3)-[beta-D-GlcNAc-(1->2)-[beta-D-GlcNAc-(1->6)]-alpha-D-Man-(1->6)]-beta-D-Man-(1->4)-beta-D-GlcNAc-(1->4)-beta-D-GlcNAc\}-L-Asn residue is consumed under control of MGAT4C, MGAT5.
- N(4)-\{beta-D-GlcNAc-(1->2)-[beta-D-GlcNAc-(1->4)]-alpha-D-Man-(1->3)-[beta-D-GlcNAc-(1->2)-[beta-D-GlcNAc-(1->4)]-[beta-D-GlcNAc-(1->6)]-alpha-D-Man-(1->6)]-beta-D-Man-(1->4)-beta-D-GlcNAc-(1->4)-beta-D-GlcNAc\}-L-Asn residue is consumed under control of MGAT4C.
- beta-D-GlcpNAc-(1->3)-beta-D-Galp-(1->4)-beta-D-GlcpNAc-(1->3)-beta-D-Galp-(1->4)-beta-D-Glcp-(1<->1')-Cer is consumed under control of B4GALT1, B4GALT3, B4GALT4.
- beta-D-GlcpA-(1->3)-beta-D-Galp-(1->3)-beta-D-Galp-(1->4)-beta-D-Xylp is consumed under control of CSGALNACT2.
- alpha-D-Glcp-(1->3)-alpha-D-Manp-(1->2)-alpha-D-Manp-(1->2)-alpha-D-Manp-(1->3)-[alpha-D-Manp-(1->2)-alpha-D-Manp-(1->3)-[alpha-D-Manp-(1->2)-alpha-D-Manp-(1->6)]-alpha-D-Manp-(1->6)]-beta-D-Manp-(1->4)-beta-D-GlcpNAc-(1->4)-alpha-D-GlcpNAc is consumed under control of ALG6, ALG8.
- acceptor is consumed under control of ACAD8, ACADM, ACADS, ACADSB, AKR1D1, DEGS1, SCLY, SDHA; ACOX2 [PMID 8387517].
- acetaldehyde is consumed under control of ADH1A, ADH1C, ADH4, ADH5, ADH6, ADH7, AKR1A1; ADH1B [PMID 23220590]; ALDH3A1 [PMID 12616643, 18940187]; ALDH3A2 [PMID 12616643].
- acetoacetic acid is consumed under control of BDH1.
- coenzyme A is consumed under control of AANAT, ACAA2, ACAT1, ACOT2, ACSL4, ACSM5, ACSS2, AKR1B10, ALAS1, ALAS2, ALDH6A1, ASAH1, BAAT, CERS1, CES5A, COASY, DLD, DLST, GPAT3, HIBCH, JMJD7-PLA2G4B, LPCAT2, LPCAT4, NAGS, OGDH, OGDHL, PAFAH2, PDHB, PIGW, PLA2G10, PLA2G12A, PLA2G12B, PLA2G1B, PLA2G2A, PLA2G2C, PLA2G2D, PLA2G2E, PLA2G2F, PLA2G3, PLA2G4A, PLA2G4B, PLA2G4E, PLA2G5, PLA2G6, PLB1, PPT1, SAT2, SCP2, SLC27A5, SPTLC1, SUCLA2, SUCLG1, SUCLG2.
- acetyl-CoA is consumed under control of AANAT, ACAA2, ACACA, ACAT1, ACSM5, ACSS2, AKR1B10, ALDH6A1, HGSNAT, LPCAT2, NAGS, PAFAH2, PDHB, SAT2.
- choline is consumed under control of CHKA [PMID 17007874, 19915674]; PHOSPHO1, PLD1, PTDSS1.
- acetic acid is consumed under control of ACSM5, ACY1, ALDH3A1, ALDH3A2, PAFAH2, PIGL, PON1, SAT2; ACSS2 [PMID 10843999].
- all-trans-retinoic acid is consumed under control of ALDH1A1, AOX1.
- succinyl-CoA is consumed under control of ALAS1, ALAS2, DLD, DLST, OGDH, OGDHL, SUCLA2, SUCLG1, SUCLG2.
- Each of (-)-ureidoglycolic acid, allantoic acid is consumed under control of ALLC.
- ATP is consumed under control of NADK, NME5, NNT.
- glycine is consumed under control of AGXT, ANPEP, ATIC, DAO, GART, GSS, LAP3, PIPOX, SARDH; ALAS1, ALAS2 [PMID 2263504]; BAAT [PMID 11980911]; GATM [PMID 8547310].
- protoporphyrin is consumed under control of FECH, PPOX.
- protoporphyrinogen is consumed under control of CPOX, PPOX.
- uroporphyrinogen III is consumed under control of UROD, UROS.
- coproporphyrinogen III is consumed under control of CPOX [PMID 19339664]; UROD.
- squalene is consumed under control of FDFT1; SQLE [PMID 10666321].
- (S)-2,3-epoxysqualene is consumed under control of LSS [PMID 5918048, 8593458, 14766201, 17925399, 17925400, 18830876 and 1 more]; SQLE.
- presqualene diphosphate is consumed under control of FDFT1 [PMID 10896663].
- (S)-3-hydroxybutanoyl-CoA is consumed under control of EHHADH, HSD17B10, TUBA8; HADH [PMID 8687463, 10231530].
- (3S)-citryl-CoA is consumed under control of ST6GAL1.
- (R)-methylmalonyl-CoA is consumed under control of MMUT [PMID 1670635, 1970180, 1977311, 2567699, 7909321, 8990001 and 10 more].
- (S)-methylmalonyl-CoA is consumed under control of MCEE [PMID 11481338, 13934211].
- 3'-dephospho-CoA is consumed under control of COASY, ENPP1.
- trans-dodec-2-enoyl-CoA is consumed under control of ACADL, ACADM, ACOX1, ACOX3, ECHS1, MECR.
- isobutyryl-CoA is consumed under control of ACAD8, ACADM, ACADS, ACADSB.
- 3-methylbut-2-enoyl-CoA is consumed under control of MCCC2.
- isovaleryl-CoA is consumed under control of ACADL, ACADM, ACOX1, ACOX3, IVD, MECR.
- benzoyl-CoA is consumed under control of CES5A.
- butyryl-CoA is consumed under control of ACAA2, ACADM, ACADS, ACADSB, ACAT1, ACOX3, ACSM5.
- choloyl-CoA is consumed under control of BAAT, SCP2.
- lauroyl-CoA is consumed under control of ACADL, ACADM, ACOX1, ACOX3, MECR.
- palmitoyl-CoA is consumed under control of ACADL, ACADM, ACADVL, ACOT2, ACOX3, ACSL4, BAAT, PIGW, PPT1, SPTLC1.
- malonyl-CoA is consumed under control of ACACA.
- myristoyl-CoA is consumed under control of ACADL [PMID 1540149, 13295225]; ACADM, ACADVL, ACOX1, ACOX3, MECR.
- Each of octanoyl-CoA, decanoyl-CoA is consumed under control of ACAA2, ACADL, ACOX1, ACOX3, MECR; ACADM [PMID 3597357, 13295225].
- propionyl-CoA is consumed under control of PCCA [PMID 6765947, 13752080, 16023992]; SCP2.
- 13,14-dihydro-15-oxo-prostaglandin E2 is consumed under control of GANAB, MAN1B1.
- prostaglandin I2 is consumed under control of PTGIS.
- prostaglandin H2 is consumed under control of PTGIS [PMID 15115769, 17641676].
- (2-aminoethyl)phosphonic acid is consumed under control of PCYT2.
- Each of L-leucine, L-valine is consumed under control of BCAT2 [PMID 6933702, 9165094].
- sarcosine is consumed under control of PIPOX [PMID 10444331, 10642506]; SARDH [PMID 10444331].
- S-adenosylmethioninamine is consumed under control of AMD1, SRM.
- 12(S)-HPETE is consumed under control of ALOX12.
- Each of 15(S)-HPETE, 15H-11,12-EETA is consumed under control of CYP2B6, CYP2C18, CYP2C19, CYP2C8, CYP2C9, CYP2J2.
- dihydrofolic acid is consumed under control of DHFR.
- 10-formyltetrahydrofolic acid is consumed under control of ATIC, GART, MTHFD1, MTHFD1L.
- (6R)-5,10-methenyltetrahydrofolic acid is consumed under control of FTCD, MTHFD2L, MTHFS.
- 5-formyltetrahydrofolic acid is consumed under control of MTHFS.
- 5-methyltetrahydrofolic acid is consumed under control of BHMT, MTHFR; MTR [PMID 8968736, 9013615].
- Each of leukotriene E4, leucocyanidin is consumed under control of IDUA.
- leukotriene A4 is consumed under control of NAGLU.
- 5'-xanthylic acid is consumed under control of GMPS, HPRT1, IMPDH1, IMPDH2, NT5C.
- Each of (S)-(+)-allantoin, 5-hydroxy-2-oxo-4-ureido-2,5-dihydro-1H-imidazole-5-carboxylic acid is consumed under control of URAD.
- alpha-N-acetylneuraminyl-(2->3)-beta-D-galactosyl-(1->4)-beta-D-glucosyl-(1<->1')-ceramide is consumed under control of B4GALNT1 [PMID 1601877]; HEXA, ST3GAL5; ST8SIA1 [PMID 7937974, 8058740, 8195250].
- (N(omega)-L-arginino)succinic acid is consumed under control of ASL, ASS1.
- Each of dTDP-alpha-D-glucose, dTDP-4-dehydro-6-deoxy-alpha-D-glucose is consumed under control of TGDS.
- UTP is consumed under control of CTPS1, POLR3K, TUT4, UCK1.
- sedoheptulose 7-phosphate is consumed under control of TALDO1 [PMID 8300619, 10869557, 11283793, 15877206, 18331807, 18987987 and 2 more]; TKTL2.
- 4-guanidinobutanoic acid is consumed under control of GATM.
- L-ornithine is consumed under control of ACY1, ARG1, GATM, OAT, ODC1, OTC.
- succinic acid is consumed under control of ALDH5A1, DHODH, P4HA1, P4HA2, P4HA3, SDHA, SUCLA2, SUCLG1, SUCLG2.
- dolichyl diphosphate is consumed under control of DAD1, STT3B.
- hexadecanoic acid is consumed under control of ACOT2, BAAT, PPT1; ACSL4 [PMID 28193492].
- nicotinic acid D-ribonucleotide is consumed under control of NAPRT, QPRT; NMNAT3 [PMID 12574164, 16118205, 17402747].
- L-dopa is consumed under control of DDC, TH.
- 3,5-diiodo-L-tyrosine is consumed under control of TPO.
- N-[(R)-4-phosphopantothenoyl]-L-cysteine is consumed under control of PPCDC, PPCS.
- L-dopachrome is consumed under control of DCT.
- 3-hydroxyanthranilic acid is consumed under control of KYNU.
- dolichyl D-mannosyl phosphate is consumed under control of ALG12, ALG3, ALG9; PIGM, PIGX [PMID 11226175, 15635094].
- O-phospho-L-serine is consumed under control of PSAT1; PSPH [PMID 9188776, 9573387].
- dolichyl beta-D-glucosyl phosphate is consumed under control of ALG10 [PMID 9597543, 15710750]; ALG5; ALG6 [PMID 10359825, 10914684, 10924277, 16007612, 23430515]; ALG8 [PMID 12480927, 15235028, 16007612].
- 3-methoxytyramine is consumed under control of AOC2, AOC3, MAOB [PMID 10867119]; MAOA [PMID 4398930, 8515683, 10867119].
- GDP-alpha-D-mannose is consumed under control of ALG1, ALG11, ALG2, GMDS, GMPPB.
- Each of 1-acylglycerone 3-phosphate, 1-alkylglycerone 3-phosphate is consumed under control of AGPS.
- orotidine 5'-phosphate is consumed under control of UMPS.
- arachidonic acid is consumed under control of ALOX12B [PMID 30258081]; ALOX12 [PMID 17027136]; ALOX15B, CYP2C18, CYP2J2, CYP4A22, JMJD7-PLA2G4B, LPCAT4, PLA2G10, PLA2G12A, PLA2G12B, PLA2G1B, PLA2G2A, PLA2G2C, PLA2G2D, PLA2G2E, PLA2G2F, PLA2G3, PLA2G4A, PLA2G4B, PLA2G4E, PLA2G5, PLA2G6, PLB1; CYP2B6, CYP2C19, CYP2C8, CYP2C9 [PMID 12675279].
- 5-L-glutamyl amino acid is consumed under control of GGT5.
- N-carbamoyl-L-aspartic acid is consumed under control of CAD.
- taurine is consumed under control of BAAT [PMID 10884298, 11980911].
- (R)-5-diphosphomevalonic acid is consumed under control of MVD [PMID 6833883, 8188698, 8626466, 17015489, 18216769].
- 5,6-dihydrouracil is consumed under control of DPYD [PMID 1512248, 8221682]; DPYS [PMID 8973361, 9718352].
- (R)-4'-phosphopantothenic acid is consumed under control of PANK1, PANK2, PANK3, PANK4, PPCS.
- nicotinic acid is consumed under control of NAPRT [PMID 4349867, 13563527, 17604275].
- biotin is consumed under control of BTD; HLCS [PMID 7732023, 7842009, 8817339, 9630604, 10190325, 10677481 and 9 more].
- phosphatidyl-N-methylethanolamine is consumed under control of PEMT.
- L-histidine is consumed under control of HAL [PMID 8530107].
- sn-glycerol 3-phosphate is consumed under control of GK2, GPAT3, PGS1.
- Each of ferricytochrome c, ferrocytochrome c is consumed under control of ADH1A, ADH1B, ADH1C, ADH4, ADH5, ADH6, ADH7, AGXT, AKR1A1, LDHAL6A.
- GTP is consumed under control of GCH1, MOCS1, NME5.
- Each of 4-hydroxyphenylpyruvic acid, keto-phenylpyruvic acid is consumed under control of HPD, TAT.
- ethanolamine is consumed under control of CHKA [PMID 11044454, 19915674]; PISD, PLD1, PTDSS2.
- 3-phospho-D-glyceroyl dihydrogen phosphate is consumed under control of GAPDH.
- L-glutamic acid is consumed under control of AASS, ABAT, ACY1, AGXT, ALDH18A1, ALDH4A1, BCAT2, EARS2, FPGS, FTCD, GAD1, GAD2, GCLM, GFPT1, GGT5, GLS, GLUD2, GLUL, GMPS, GNPDA2, GOT2, IL4I1, KYAT1, NADSYN1, NAGS, OAT, PFAS, PSAT1, TAT.
- dihydroxyacetone is consumed under control of TKFC [PMID 4688871].
- adenosine 5'-monophosphate is consumed under control of ACSL4 [PMID 9784915, 10479480, 10675551, 11060359, 11356164, 11707336 and 1 more]; ACSM5, ADK, ASNS, ASS1, DCK, FBP1, GMPS, HLCS, LIPT1, NADSYN1, NME1, NME1-NME2, NME2, NME3, NME4, NME5, NME6, NME7, PAPSS2, PKLR, PKM, PPCS, SEPHS1; NT5C [PMID 692402, 6778226]; SLC27A5 [PMID 6639941].
- phosphatidylethanolamine is consumed under control of CEPT1, CHPT1, SELENOI [PMID 10191259, 12221122]; PEMT, PISD, PLD1; PIGF, PIGO [PMID 8463218, 10781593, 15208306, 15632136]; PIGN [PMID 10574991]; PTDSS2 [PMID 19014349].
- ITP is consumed under control of PCK2, SUCLA2, SUCLG1, SUCLG2, UCK1.
- prenyl diphosphate is consumed under control of IDI1; TRIT1 [PMID 11111046, 15870694, 24126054, 24901367, 25261850].
- UDP-alpha-D-xylose is consumed under control of XYLT1, XYLT2.
- beta-D-fructofuranose 6-phosphate is consumed under control of FBP1, MPI, PFKP, TALDO1, TKTL2.
- dolichol is consumed under control of DOLK [PMID 12213788, 17273964, 22242004].
- dihydroxyacetone phosphate is consumed under control of ALDOC, TKFC.
- cholesterol is consumed under control of CYP11A1 [PMID 3024157, 9578606, 10888668, 11226075, 16054388, 16199348 and 2 more]; CYP7A1 [PMID 1175606, 2384150, 7925343, 11013305, 12093894, 12543708 and 3 more]; DHCR7.
- ammonia is consumed under control of ADA, AGXT, AMT, AOC2, AOC3, ASNS, ASPG, BCAT2, CPS1, CTPS1, DAO, FTCD, GLS, GLUD2, GMPS, GNPDA2, HAL, HMBS, IL4I1, MAOA, MAOB, NADSYN1, NOS3, SHMT1, TAT, UPB1; GLUL [PMID 19073408, 19088795, 20064933].
- 1-phosphatidyl-1D-myo-inositol 3,4-bisphosphate is consumed under control of INPP4B [PMID 7608176, 9295334, 15716355]; PIK3C2G.
- myo-inositol 1,3,4,6-tetrakisphosphate is consumed under control of ITPK1.
- dADP is consumed under control of NME1, NME1-NME2, NME2, NME3, NME4, NME5, NME6, NME7, PKLR, PKM, RRM1.
- 2'-deoxyguanosine 5'-monophosphate is consumed under control of DGUOK, NT5C, NT5C1A, NT5C1B, NT5C2, NT5C3A, NT5E, NT5M.
- Each of dihydrolipoylprotein, S(8)-aminomethyldihydrolipoylprotein is consumed under control of AMT [PMID 15355973]; SHMT1.
- urea is consumed under control of AGMAT, ALLC, ARG1, GATM.
- dolichyl phosphate is consumed under control of ALG10, ALG12, ALG3, ALG5, ALG6, ALG8, ALG9, DOLK, DPAGT1, PIGM, PIGX.
- guanine is consumed under control of APRT, TYMP; HPRT1 [PMID 1282899, 2738157, 3008106, 6300847, 6853490, 9132023 and 2 more]; PNP [PMID 6087295, 9305963].
- ethanol is consumed under control of ADH1A [PMID 9982, 270680, 427099, 1755855, 1985938, 4504607 and 9 more]; ADH1B [PMID 9982, 270680, 427099, 1755855, 1985938, 4504607 and 12 more]; ADH1C [PMID 9982, 270680, 427099, 1755855, 1985938, 4504607 and 11 more]; ADH4 [PMID 9982, 270680, 427099, 1755855, 1985938, 4504607 and 11 more]; ADH5 [PMID 11762128, 12592711, 19038239]; ADH6 [PMID 9982, 270680, 427099, 1755855, 1985938, 4504607 and 7 more]; ADH7 [PMID 9982, 270680, 427099, 1755855, 1985938, 4504607 and 10 more]; AKR1A1 [PMID 11003211, 14576493, 19382904, 19382905].
- FAD is consumed under control of ACADL [PMID 1047780, 8973539, 9469587, 9819701, 10407780, 11135616 and 1 more]; ACADM [PMID 1047780, 1730577, 1912723, 2565344, 3035565, 7318031 and 14 more]; ACADSB [PMID 1047780, 2565344, 3035565, 7698750, 8276399, 8973539 and 8 more]; ACADS [PMID 2565344, 3035565, 7698750, 8276399, 12359132, 12359260 and 3 more]; ACADVL [PMID 9510849, 11427448, 11751554, 20195903, 20490924, 21281499]; ACOX1, ACOX3 [PMID 1047780, 8973539, 10407780, 11135616, 11356167]; IVD [PMID 9214289]; MECR; PIPOX [PMID 10444331]; PRODH2 [PMID 10192398]; SDHA [PMID 6945861].
- hydrogen peroxide is consumed under control of AGXT, ALDH1A1, AOC2, AOC3, AOX1, BCAT2, CYP1A2, DAO, IL4I1, MAOA, MAOB, PIPOX, PPOX, SARDH, XDH; PNPO [PMID 6380540, 15182361]; PRDX6 [PMID 807573, 3457020, 8428933, 9164836, 9665099, 10600166 and 6 more]; TPO [PMID 67547, 1722671].
- N-acetyl-beta-D-glucosaminyl-(1->3)-N-acetyl-D-galactosaminyl group is consumed under control of B3GNT6.
- UDP-N-acetyl-alpha-D-glucosamine is consumed under control of ALG13, ALG14, B3GNT3, B3GNT6, B4GAT1, DPAGT1, DPM2, EXTL1, GCNT1, GCNT2, GNE, MGAT1, MGAT2, MGAT3, MGAT4B, MGAT4C, MGAT5, PIGA, PIGC, PIGH, PIGP, PIGQ, PIGY.
- succinic semialdehyde is consumed under control of ALDH5A1.
- dATP is consumed under control of NME1, NME1-NME2, NME2, NME3, NME4, NME5, NME6, NME7, PKLR, PKM, UCK1.
- 5alpha-cholesta-7,24-dien-3beta-ol is consumed under control of DHCR24 [PMID 3037232, 11519011, 17984220, 19520779, 19520780]; EBP.
- Each of 1-alkyl-2-acetyl-sn-glycerol, CDP-ethanolamine, 1-O-(alk-1-enyl)-2-O-acylglycerol, 1-alkyl-2-acyl-sn-glycero-3-phosphoethanolamine is consumed under control of CEPT1, CHPT1, SELENOI.
- barbituric acid is consumed under control of FUT1, FUT2.
- alpha-D-ribose 1-phosphate is consumed under control of PNP, UPP2.
- dCTP is consumed under control of POLA1, POLA2, POLD1, POLD2, POLD3, POLD4, POLE, POLE2, POLE3, POLE4, POLG, POLG2, PRIM1, PRIM2, REV3L, UCK1.
- myo-inositol 1,3,4,5,6-pentakisphosphate is consumed under control of IPPK [PMID 12084730].
- D-xylulose 5-phosphate is consumed under control of TKTL2, XYLB.
- adenosine is consumed under control of ADA [PMID 2166947, 2783588, 3182793, 6947796, 12381379, 15016824 and 2 more]; ADK [PMID 227870, 970863, 2999129, 6281270, 9843365]; DCK, NT5C; PNP [PMID 6087295, 9305963].
- phosphatidic acid is consumed under control of CDS1, PLD1, PLPP3.
- guanidinoacetic acid is consumed under control of GAMT [PMID 2001229, 8651275]; GATM [PMID 8547310].
- 3-sulfino-L-alanine is consumed under control of CSAD, GAD1, GAD2.
- L-citrulline is consumed under control of ASS1, NOS3, OTC.
- sphingosine is consumed under control of ASAH1, SPHK2.
- pyridoxamine is consumed under control of PDXK [PMID 10987144, 15249053].
- Each of 3-Oxohexanoyl-[acp], (R)-3-Hydroxyhexanoyl-[acp] is consumed under control of FASN [PMID 4452359, 6137188, 7567999, 7834997, 8962082, 11750882].
- androst-4-ene-3,17-dione is consumed under control of HSD17B3 [PMID 2197970, 8075637, 8547185, 9536209, 12429500, 17071532 and 2 more]; HSD17B6.
- Each of phenylacetaldehyde, 3-methoxy-4-hydroxyphenylglycolaldehyde, phenylacetic acid, (3,4-dihydroxyphenyl)acetic acid is consumed under control of ALDH3A1.
- CDP-choline is consumed under control of CEPT1, CHPT1 [PMID 10191259, 10893425, 12216837, 12221122]; PCYT1A, SELENOI, SGMS1.
- Each of 3alpha,7alpha,12alpha-trihydroxy-5beta-cholestan-26-al, 3alpha,7alpha-dihydroxy-5beta-cholestan-26-al is consumed under control of CYP27A1 [PMID 1708392, 9660774].
- L-arginine is consumed under control of ARG1, ASL, AZIN2, GATM; NOS3 [PMID 10376602, 10376603, 10908731, 11029009, 11029403, 11044445 and 13 more].
- 17beta-estradiol is consumed under control of CYP1A1 [PMID 10910964, 11186135, 15142886, 15377160, 15507517, 15805301 and 3 more]; HSD17B6.
- nitric oxide is consumed under control of NOS3.
- 5beta-cholestane-3alpha,7alpha,12alpha-triol is consumed under control of AKR1C4; CYP27A1 [PMID 1708392, 2019602, 7915755, 8827518, 9660774, 16278884].
- Each of dGTP, dTTP is consumed under control of NME5, POLA1, POLA2, POLD1, POLD2, POLD3, POLD4, POLE, POLE2, POLE3, POLE4, POLG, POLG2, PRIM1, PRIM2, REV3L, UCK1.
- selane is consumed under control of SCLY, SEPHS1.
- 1,4-benzoquinone is consumed under control of DHODH, PRODH, PYCR3, SDHA.
- lanosterol is consumed under control of CYP51A1 [PMID 2007571, 3771545, 8619637, 11969204, 18694951, 20149798]; LSS.
- carbon dioxide is consumed under control of CPS1.
- Each of 3-methyl-2-oxobutanoic acid, 4-methyl-2-oxopentanoic acid is consumed under control of BCAT2, BCKDHA, BCKDHB.
- N(2)-acetyl-L-ornithine is consumed under control of ACY1 [PMID 2006156].
- CMP-N-acetyl-beta-neuraminic acid is consumed under control of CMAS, ST3GAL1, ST3GAL3, ST3GAL4, ST3GAL5, ST3GAL6, ST6GAL1, ST6GALNAC1, ST8SIA1, ST8SIA5.
- alpha-N-acetylneuraminyl-(2->3)-beta-D-galactosyl-(1->3)-N-acetyl-alpha-D-galactosaminyl group is consumed under control of ST3GAL1; ST6GALNAC1 [PMID 10536037].
- sphinganine is consumed under control of KDSR.
- pregnenolone is consumed under control of CYP17A1 [PMID 1714904, 2843762, 7893148, 8550762, 9326943, 9435441 and 14 more]; HSD3B1 [PMID 1944309, 2243100, 2770297, 12832414, 16023337, 16054388].
- isopentenyl diphosphate is consumed under control of GGPS1, IDI1, MVD.
- 1D-myo-inositol 1,4,5-trisphosphate is consumed under control of INPP5J, ITPKB, PLCE1.
- 5alpha-cholest-8-en-3beta-ol is consumed under control of EBP [PMID 10391218, 10391219, 11111101, 11969204, 14404284, 26114596].
- Each of spermidine, 5'-S-methyl-5'-thioadenosine is consumed under control of SRM.
- 1-acylglycerophosphoinositol is consumed under control of FUT3, FUT5.
- L-selenocysteine is consumed under control of SCLY [PMID 1483038, 20164179].
- L-methionine is consumed under control of BHMT, CPOX, MAT2B, MTR, TAT.
- preuroporphyrinogen is consumed under control of HMBS, UROS.
- hypotaurine is consumed under control of ADO, CSAD, GAD1, GAD2.
- quinolinic acid is consumed under control of QPRT.
- S-adenosyl-L-homocysteine is consumed under control of ASMT, BHMT, COMT, COQ3, COQ5, NNMT, PEMT; GAMT [PMID 2001229].
- uridine 5'-monophosphate is consumed under control of DPAGT1.
- Each of 3-ureidoisobutyric acid, N-carbamoyl-beta-alanine is consumed under control of DPYS, UPB1.
- uridine is consumed under control of UCK1 [PMID 195585, 8812458, 11306702, 12199906, 14609716, 15130468]; UPP2 [PMID 7488099, 11278417, 12084455, 12849978, 19291308].
- adenine is consumed under control of PNP [PMID 6087295, 9305963].
- pyridoxine is consumed under control of PDXK [PMID 10987144, 15249053]; PNPO.
- 2-acyl-sn-glycero-3-phosphocholine(1+) is consumed under control of JMJD7-PLA2G4B, PLA2G10, PLA2G12A, PLA2G12B, PLA2G1B, PLA2G2A, PLA2G2C, PLA2G2D, PLA2G2E, PLA2G2F, PLA2G3, PLA2G5, PLA2G6, PLAAT3, PLB1; LPCAT4 [PMID 16243729, 16704971, 16864775, 17182612, 18195019, 18458083 and 1 more]; PLA2G4A, PLA2G4B, PLA2G4E [PMID 8083230, 15944408, 19019078, 19501189, 20705608].
- D-alpha-amino acid is consumed under control of DAO [PMID 16616139].
- orotic acid is consumed under control of DHODH.
- 1-phosphatidyl-1D-myo-inositol is consumed under control of CDIPT, DPM2, MTM1, PI4KB, PIGA, PIGC, PIGH, PIGP, PIGQ, PIGY, PIK3C3.
- guanosine is consumed under control of NT5C; PNP [PMID 114517, 1384322, 2104852, 3029074, 6087295, 6771276 and 1 more].
- Each of chenodeoxycholic acid, chenodeoxycholoyl-CoA is consumed under control of SLC27A5.
- ADP is consumed under control of ADPGK, G6PC1, G6PC2, GCK, GUK1, HK1, HK2, HK3, HKDC1, NADK, NME5, NNT.
- tryptamine is consumed under control of DDC.
- melatonin is consumed under control of ASMT.
- 1-methylnicotinamide is consumed under control of AOX1, NNMT.
- corticosterone is consumed under control of CYP11B2 [PMID 1594605, 2256920, 2592361, 9177280, 9360501, 9625333 and 4 more].
- L-tryptophan is consumed under control of DDC, IL4I1.
- formaldehyde is consumed under control of CYP1A2, CYP3A43, PIPOX, PRDX6, SARDH.
- Each of tRNA containing 6-isopentenyladenosine, transfer RNA is consumed under control of TRIT1.
- glutathione is consumed under control of GGT5 [PMID 9080, 19463, 2573352, 8813074, 17924658, 18357469 and 2 more]; GSS.
- Each of nucleoside 5'-diphosphate, nucleoside 5'-triphoshate is consumed under control of NME1, NME1-NME2, NME2, NME3, NME4, NME5, NME6, NME7, PKLR, PKM.
- gamma-aminobutyric acid is consumed under control of GAD1, GAD2, GATM.
- glyoxylic acid is consumed under control of AGXT [PMID 1703535, 2363689, 3416563, 12899834, 15802217]; DAO, HAO2; GRHPR [PMID 10484776, 10524214].
- reduced adrenodoxin is consumed under control of CYP11A1, CYP11B2.
- creatine is consumed under control of CKMT2 [PMID 1917943, 2914937]; GAMT [PMID 2001229].
- L-saccharopine is consumed under control of AASS [PMID 6434529, 10775527].
- 6-O-phosphono-D-glucono-1,5-lactone is consumed under control of G6PD, H6PD; PGLS [PMID 3932573, 10518023].
- L-kynurenine is consumed under control of KMO [PMID 9237672, 10672018]; KYAT1 [PMID 7883047, 8294935, 10756023, 13069505, 15016471, 15364907 and 2 more].
- GDP-4-dehydro-6-deoxy-alpha-D-mannose is consumed under control of GMDS.
- beta-alanine is consumed under control of ABAT [PMID 15304357]; UPB1.
- ADP-D-ribose is consumed under control of CD38.
- 11-deoxycorticosterone is consumed under control of CYP11B1 [PMID 11196410, 16054388].
- 1-acyl-sn-glycerol 3-phosphate is consumed under control of AGK; GPAT3 [PMID 9212163, 9461603, 15367102, 16495223, 16620771, 16704971 and 5 more].
- L-alanine is consumed under control of ABAT, BCAT2, KYNU, SCLY, TAT; AGXT [PMID 1703535, 9038835, 9783918].
- leukotriene C4 is consumed under control of GGT5 [PMID 6122208, 21447318].
- beta-D-galactosyl-(1->4)-N-acetyl-beta-D-glucosaminyl-(1->3)-beta-D-galactosyl-(1->4)-beta-D-glucosylceramide is consumed under control of B3GNT3, B4GAT1, FUT1, FUT2, FUT4, FUT5; FUT9 [PMID 10386598]; ST3GAL6 [PMID 10206952].
- GDP-L-fucose is consumed under control of FUT1, FUT2, FUT3, FUT4, FUT5, FUT7, FUT8, FUT9.
- dTMP is consumed under control of DTYMK.
- Each of riboflavin, FMN is consumed under control of RFK.
- (S)-dihydroorotic acid is consumed under control of CAD, DHODH.
- progesterone is consumed under control of AKR1D1 [PMID 18624455, 30928400]; CYP21A2 [PMID 1496017, 1864962, 3038528, 3267225, 3487786, 8518786 and 7 more]; HSD3B1.
- 6-(alpha-D-glucosaminyl)-1-phosphatidyl-1D-myo-inositol is consumed under control of PIGL; PIGW [PMID 14517336].
- L-aspartic acid is consumed under control of AGXT, ASNS, ASPG, ASS1, GAD1, GAD2, PAICS.
- (R)-3-hydroxybutyric acid is consumed under control of BDH1 [PMID 1639787].
- Each of acetyl-[acyl-carrier protein], Butyryl-[acp], decanoyl-[acyl-carrier protein], myristoyl-[acyl-carrier protein], Hexanoyl-[acp], octanoyl-[acyl-carrier protein] is consumed under control of FASN, OXSM.
- N-acetyl-beta-D-glucosaminyl-(1->3)-beta-D-galactosyl-(1->4)-beta-D-glucosylceramide(d18:1(4E)) is consumed under control of B3GALT1, B3GALT2, B3GALT5, B3GNT5, B4GALT1, B4GALT2, B4GALT3, B4GALT4.
- 5-O-phosphono-alpha-D-ribofuranosyl diphosphate is consumed under control of APRT, HPRT1, NAPRT, QPRT.
- L-serine is consumed under control of AGXT [PMID 9783918, 10960483]; CBS, PISD, PSPH, PTDSS1, PTDSS2, SPTLC1.
- 3alpha-hydroxy-5beta-pregnan-20-one is consumed under control of AKR1C4 [PMID 12604236].
- long-chain fatty alcohol is consumed under control of AGPS [PMID 8186247].
- D-xylulose is consumed under control of XYLB [PMID 23179721].
- cysteamine is consumed under control of ADO.
- putrescine is consumed under control of AGMAT, ODC1, SAT2, SRM.
- 2-phosphoglycolic acid is consumed under control of PGP.